sarafotoxins s6
Rattus norvegicus, Comparative Toxicogenomics Database, MeSH C057354

Sarafotoxins s6 results in increased expression of protein:
- Avpr2 (PMID 15334381)
- Gja1 (PMID 15685554)

Sarafotoxins s6 results in increased expression of mRNA:
- Avpr2 (PMID 15334381)

Interactions in context:
- sarafotoxins s6 binds to and results in increased activity of EDNRB protein (PMID 32710959)

Effects on cell and tissue processes:
- Particulate Matter promotes the reaction [[sarafotoxins s6 binds to and results in increased activity of EDNRB protein] which results in increased positive regulation of vasoconstriction], in Lung, Arterioles (PMID 32710959)
- [sarafotoxins s6 binds to and results in increased activity of EDNRB protein] which results in increased positive regulation of vasoconstriction, in Lung, Arterioles (PMID 32710959)
- U 0126 inhibits the reaction [Particulate Matter promotes the reaction [[sarafotoxins s6 binds to and results in increased activity of EDNRB protein] which results in increased positive regulation of vasoconstriction]], in Lung, Arterioles (PMID 32710959)
- sarafotoxins s6 results in increased regulation of organ growth, in Lung (PMID 8864526)
- 3-(4-methylphenylsulfonyl)-2-propenenitrile inhibits the reaction [Cyclosporine promotes the reaction [sarafotoxins s6 results in increased vascular associated smooth muscle contraction]], in Mesenteric Arteries (PMID 25772258)
- Cyclosporine promotes the reaction [sarafotoxins s6 results in increased vascular associated smooth muscle contraction], in Mesenteric Arteries (PMID 25772258)
- Dactinomycin inhibits the reaction [Cyclosporine promotes the reaction [sarafotoxins s6 results in increased vascular associated smooth muscle contraction]], in Mesenteric Arteries (PMID 25772258)
- sarafotoxins s6 results in increased vascular associated smooth muscle contraction, in Mesenteric Arteries (PMID 25772258)
- SB 203580 inhibits the reaction [Cyclosporine promotes the reaction [sarafotoxins s6 results in increased vascular associated smooth muscle contraction]], in Mesenteric Arteries (PMID 25772258)
- U 0126 inhibits the reaction [Cyclosporine promotes the reaction [sarafotoxins s6 results in increased vascular associated smooth muscle contraction]], in Mesenteric Arteries (PMID 25772258)
- [Indomethacin co-treated with sarafotoxins s6] results in increased vasoconstriction, in Mesenteric Arteries (PMID 2196965)
- sarafotoxins s6 results in increased vasoconstriction, in Mesenteric Arteries (PMID 2196965, 33503445)
- sarafotoxins s6 results in increased vasoconstriction, in Lung, Blood Vessels (PMID 8864526)
- SB 203580 inhibits the reaction [Sorafenib promotes the reaction [sarafotoxins s6 results in increased vasoconstriction]], in Mesenteric Arteries (PMID 33503445)
- Sorafenib promotes the reaction [sarafotoxins s6 results in increased vasoconstriction], in Mesenteric Arteries (PMID 33503445)
- U 0126 inhibits the reaction [Sorafenib promotes the reaction [sarafotoxins s6 results in increased vasoconstriction]], in Mesenteric Arteries (PMID 33503445)
- [15-Hydroxy-11 alpha,9 alpha-(epoxymethano)prosta-5,13-dienoic Acid co-treated with sarafotoxins s6] results in increased vasodilation, in Lung, Blood Vessels (PMID 8864526)
- Indomethacin inhibits the reaction [sarafotoxins s6 results in increased vasodilation], in Hindlimb, Blood Vessels (PMID 2196965)
- sarafotoxins s6 results in increased vasodilation, in Kidney (PMID 2196965)
- sarafotoxins s6 results in increased vasodilation, in Hindlimb, Blood Vessels (PMID 2196965)
